streptomonomicin biosynthetic gene cluster from Streptomonospora alba (MIBiG BGC0001176)

Organism: Streptomonospora alba (NCBI taxon 183763)
Biosynthetic class: ribosomal, unmodified
Locus: JROO01000009.1, positions 9271-14062
Annotation: completeness complete, quality questionable.

Compounds
streptomonomicin: C107H160N22O30, 2233.1671 Da; SMILES CC[C@H](C)[C@H](NC(=O)[C@H](CC(C)C)NC(=O)[C@H](C)NC(=O)[C@@H]1CCCN1C(=O)[C@H](CC1=CC=C(O)C=C1)NC(=O)CNC(=O)[C@H](CC(C)C)NC(=O)[C@@H](NC(=O)[C@@H]1CC(=O)N[C@@H](CO)C(=O)N[C@@H](CC(C)C)C(=O)NCC(=O)N[C@@H](CO)C(=O)N[C@@H](CO)C(=O)N2CCC[C@H]2C(=O)N[C@@H](CC2=CC=C(O)C=C2)C(=O)N[C@@H](CC(N)=O)C(=O)N1)[C@@H](C)CC)C(=O)N[C@@H](C(C)C)C(=O)N[C@@H]([C@@H](C)CC)C(=O)N[C@@H](CC1=CC=C(O)C=C1)C(=O)N1CCC[C@H]1C(O)=O; bioactivity: antibacterial; database ids npatlas:NPA03689

Streptomonomicin is a lasso peptide from Streptomonospora alba with a unique Ser1-Asp9 linkage. Streptomonomicin exhibits antibiotic activity against Gram-positive bacteria, particularly the genus Bacillus.  

Genes, in cluster order
LP52_05060 (KIH99790.1; 585 aa, - strand): hypothetical protein. predicted role: transport
LP52_05065 (KIH99639.1; 143 aa, - strand): hypothetical protein. predicted role: biosynthetic; domains PF13471
LP52_05070 (KIH99640.1; 84 aa, - strand): hypothetical protein. predicted role: biosynthetic, additional; domains Stand_Alone_Lasso_RRE, PF05402
LP52_05075 (KIH99641.1; 579 aa, - strand): hypothetical protein. predicted role: biosynthetic; domains Asn_synthase
StmA (LP52_05076, KIH99826.1; 41 aa, - strand): Precursor-encoding gene. role: precursor biosynthesis

References: PMID 25601074